Organism: Plasmodium falciparum (isolate 3D7)

Sub-pathway: protein N(6)-(lipoyl)lysine from octanoyl-[acyl-carrier-protein]
Step 2 of 2: Lipoyl synthase, apicoplast, gene lipA, UniProt Q8IDQ0, EC 2.8.1.8
  [[Fe-S] cluster scaffold protein carrying a second [4Fe-4S](2+) cluster] + N(6)-octanoyl-L-lysyl-[protein] + 2 oxidized [2Fe-2S]-[ferredoxin] + 2 S-adenosyl-L-methionine + 4 H(+) = [[Fe-S] cluster scaffold protein] + N(6)-[(R)-dihydrolipoyl]-L-lysyl-[protein] + 4 Fe(3+) + 2 hydrogen sulfide + 2 5'-deoxyadenosine + 2 L-methionine + 2 reduced [2Fe-2S]-[ferredoxin] [RHEA:16585]
  Cofactors: [4Fe-4S] cluster
  Location: Plastid, apicoplast
  Evidence for the pathway: by sequence model

Pathway: protein lipoylation via endogenous pathway (protein modification) in Plasmodium falciparum (isolate 3D7).
